Compound: 15-Keto-prostaglandin F2alpha
KEGG compound C05960
Also called: 15-Keto-prostaglandin F2a; 15-Keto-PGF2alpha; 15-Keto-PGF2a

Properties
- Formula: C20H32O5
- Exact mass: 352.2250
- Mol weight: 352.46

Reactions
- Prostaglandin F2alpha + NAD+ <=> 15-Keto-prostaglandin F2alpha + NADH + H+ (R02683, EC 1.1.1.141, 1.1.1.196)

Pathways
- Arachidonic acid metabolism (map00590)

Classification
- Lipids > FA  Fatty acyls > FA03 Eicosanoids > FA0301 Prostaglandins

Cross-references
- PubChem: 8244
- ChEBI: 28442
- LIPIDMAPS: LMFA03010026
- J-GLOBAL: J366.794D
